ALOX12E protein (gene ALOX12E, UniProt A4FV70, BMDBP01953)

Organism: Bos taurus
Type: enzyme
General function: Involved in iron ion binding

Associated metabolites
Iron